2.3.1
Organism: Homo sapiens
Source: Almen2009, classes

Members (45):
AGPAT1, AGPAT4, AGPAT5, AWAT1, AWAT2, CPT1A, CPT1C, DGAT1, DGAT2, DGAT2L6, GPAM, GPAT3, GPAT4, HGSNAT, LCLAT1, LPCAT1, LPCAT2, LPCAT4, LRAT, MOGAT2, MOGAT3, NAT2, SOAT1, SOAT2, SPTLC2, ZDHHC1, ZDHHC11, ZDHHC12, ZDHHC13, ZDHHC14, ZDHHC15, ZDHHC16, ZDHHC18, ZDHHC2, ZDHHC20, ZDHHC21, ZDHHC22, ZDHHC24, ZDHHC3, ZDHHC4, ZDHHC5, ZDHHC6, ZDHHC7, ZDHHC8, ZDHHC9